OptFlux repository model iTZ479: NAD Metabolism
Organism: Thermotoga maritima MSB8
12 reactions and 12 genes.

- L-Aspartate + Nicotinamide adenine dinucleotide => 2 H+ + Iminoaspartate + Nicotinamide adenine dinucleotide - reduced in the cytoplasm. L-aspartate oxidase, encoded by TM_1643.
- Dihydroxyacetone phosphate + Iminoaspartate => 2 H2O + Phosphate + Quinolinate in the cytoplasm. quinolinate synthase (EC 2.5.1.72), encoded by TM_1644.
- 2 H+ + 5-Phospho-alpha-D-ribose 1-diphosphate + Quinolinate => CO2 + Nicotinate D-ribonucleotide + Diphosphate in the cytoplasm. nicotinate-nucleotide diphosphorylase (carboxylating) (EC 2.4.2.19), encoded by TM_1645.
- ATP + H+ + Nicotinate D-ribonucleotide <=> Deamino-NAD+ + Diphosphate in the cytoplasm. nicotinate-nucleotide adenylyltransferase (EC 2.7.7.1, 2.7.7.18), encoded by TM_0097.
- ATP + Deamino-NAD+ + Ammonium => AMP + H+ + Nicotinamide adenine dinucleotide + Diphosphate in the cytoplasm. NAD synthase (nh3) (EC 6.3.1.5, 6.3.5.1), encoded by TM_0645 or TM_1253.
- H2O + Nicotinate D-ribonucleotide => Nicotinate D-ribonucleoside + Phosphate in the cytoplasm. 5'-nucleotidase (EC 3.1.3.-, 3.1.3.5), encoded by TM_1878 or TM_1662.
- H+ + Nicotinate + alpha-D-Ribose 1-phosphate <=> Nicotinate D-ribonucleoside + Phosphate in the cytoplasm. nucleotide phosphatase (EC 2.4.2.1), encoded by TM_1737 or TM_1596.
- ATP + Nicotinamide adenine dinucleotide => ADP + H+ + Nicotinamide adenine dinucleotide phosphate in the cytoplasm. NAD kinase (EC 2.7.1.23), encoded by TM_1733.
- ATP + H+ + NMN <=> Nicotinamide adenine dinucleotide + Diphosphate in the cytoplasm. nicotinamide-nucleotide adenylyltransferase, encoded by TM_0097.
- H2O + NMN => Phosphate + N-Ribosylnicotinamide in the cytoplasm. 5'-nucleotidase (dTMP) (EC 3.1.3.35, 3.1.3.5, 3.1.3.89), encoded by TM_1662 or TM_1878.
- Phosphate + N-Ribosylnicotinamide <=> H+ + Nicotinamide + alpha-D-Ribose 1-phosphate in the cytoplasm. purine-nucleoside phosphorylase (EC 2.4.2, 2.4.2.1), encoded by TM_1737 or TM_1596.
- H2O + Nicotinamide => Nicotinate + Ammonium in the cytoplasm. nicotinamidase (EC 3.5.1.19), encoded by TM_0475.